Organism: Homo sapiens
Source: UniProt keyword, keyword

Members (14):
- ATP1A1, ATP1A2, ATP1A3, ATP1A4, ATP1B1, ATP1B2, ATP1B3, FXYD1, FXYD2, FXYD3, FXYD4, FXYD5, FXYD6, FXYD7

Category: Sodium/potassium transport